Drug: Chlorothiazide sodium (USP)
KEGG drug D03471
Also called: Diuril (TN)

## Properties
Formula: C7H5ClN3O4S2. Na
Exact mass: 316.9308
Mol weight: 317.71

## Efficacy
Antihypertensive, Diuretic

## Diseases
Nephrotic syndrome

## Targets
SLC12A3 (TSC)

## Interactions
Drug interaction

## Class
Cardiovascular agent
DG03231  Antihypertensive
DG01749  Thiazide diuretic
DG01690  Sulfonamide diuretic
DG01749  Thiazide diuretic

## Classification
Anatomical Therapeutic Chemical (ATC) classification > C CARDIOVASCULAR SYSTEM > C03 DIURETICS > C03A LOW-CEILING DIURETICS, THIAZIDES > C03AA Thiazides, plain > C03AA04 Chlorothiazide
USP drug classification > Cardiovascular Agents > Diuretics, Thiazide > Chlorothiazide
Drug groups > Cardiovascular agent > DG03231  Antihypertensive > DG01749  Thiazide diuretic > DG00268  Chlorothiazide
Drug groups > Cardiovascular agent > DG01690  Sulfonamide diuretic > DG01749  Thiazide diuretic > DG00268  Chlorothiazide
Drug classes > Cardiovascular agent > DG03231  Antihypertensive
Target-based classification of drugs > Transporters > Solute carrier family > SLC12 > SLC12A3 (TSC)

## Comment
ATC code: C03AA04
Chemical structure group: DG00268
Product (DG00268): D00519<US> D03471<US>

## Cross-references
CAS: 7085-44-1
PubChem: 17397608
LigandBox: D03471
NIKKAJI: J8.891I
